Gene cluster studied by experiment.
Organism: Clostridium perfringens
Genome: NC_008261.1 , 473690-487358
Loci: CPF_RS01980-CPF_RS02040 (CPF0394-CPF0406)
Evidence: enzyme activity assay
PMID: 25605731

Genes in order:

CPF_RS01980, 1-3012 (+): CAZyme, PL8
CPF_RS01985 (kduI), 3119-3949 (+): 5-dehydro-4-deoxy-D-glucuronate isomerase
CPF_RS01990 (kduD), 3965-4741 (+): 2-dehydro-3-deoxy-D-gluconate 5-dehydrogenase KduD
CPF_RS01995 (eda), 4738-5379 (+): bifunctional 4-hydroxy-2-oxoglutarate aldolase/2-dehydro-3-deoxy-phosphogluconate aldolase
CPF_RS02000, 5383-6402 (+): signal transduction protein, PfkB
CPF_RS02005 (kduI), 6567-7397 (+): 5-dehydro-4-deoxy-D-glucuronate isomerase
CPF_RS02010, 7414-8604 (+): CAZyme, GH88
CPF_RS02015, 8621-9109 (+): transporter, TC 4.A.6.1.14
CPF_RS02020, 9157-9948 (+): transporter, TC 4.A.6.1.14
CPF_RS02025, 9917-10747 (+): transporter, TC 4.A.6.1.14
CPF_RS02030, 10817-11230 (+): transporter, TC 4.A.6.1.14
CPF_RS02035 (yajC), 11233-11511 (+): preprotein translocase subunit YajC
CPF_RS02040, 11651-13669 (+): CAZyme, PL12_1

Name of this entry: host glycan degradation locus of Clostridium perfringens (PUL0210).